Amphotericin B
Rattus norvegicus, Comparative Toxicogenomics Database, MeSH D000666

Amphotericin B results in increased expression of:
- Mir205, Mir31, Mir320a, Mir328, Mir423, Mir429, Mir652 (PMID 40036580)

Amphotericin B results in decreased expression of mRNA:
- Cat, Ccr2, Gstp1, Gstt1 (PMID 20623750)

Amphotericin B affects the expression of mRNA:
- Clu, Spp1, Ugt1a9 (PMID 20623750)

Amphotericin B results in decreased expression of:
- Mir375 (PMID 40036580)

Amphotericin B results in increased expression of mRNA:
- Tnf (PMID 20623750)

Interactions in context:
- Amphotericin B inhibits the reaction [Oxygen deficiency results in increased expression of EPO mRNA] (PMID 16189267)

Effects on cell and tissue processes:
- Amphotericin B results in decreased glomerular filtration, in Kidney (PMID 2329517)
- Amphotericin B affects plasma membrane organization, in Cerebral Arteries, Myocytes, Smooth Muscle, Cells, Cultured (PMID 20427713)
